OLFML3: pathway-derived functional interactions
Reactome functional interaction network. Organism: Homo sapiens.

OLFML3 is acted on by [expression control] ESR1.